Organism: Homo sapiens

Regulation collected from pathway and interaction resources:
ATM (Serine-protein kinase ATM) acts on [this gene product] [SPIKE; PMID 17525332]
AR (Androgen receptor) regulates transcription of [this gene product] [HTRIdb; PMID 20610535]
Binding partners, no direction known: ABL1 [DOMINO, SPIKE; PMID 17474147]; EXOSC4 [HPRD, SPIKE; PMID 15231747, 16189514]; HDAC3 [BioGRID, HPRD, SPIKE; PMID 16055724, 12239342, 16189514]; PIAS2 [BioGRID, HINT, HPRD, SPIKE; PMID 12193603, 26275350, 16189514]; SMAD3 [HPRD, SPIKE; PMID 15527767]

Intercellular roles and location: intracellular

Target: GTF2IRD1
Identifier: Q9UHL9
Protein name: General transcription factor II-I repeat domain-containing protein 1